Pathway: 1-deoxy-D-xylulose 5-phosphate biosynthesis
Organism: Brevibacillus brevis (strain 47 / JCM 6285 / NBRC 100599)

Class: Metabolic intermediate biosynthesis

Sub-pathway: 1-deoxy-D-xylulose 5-phosphate from D-glyceraldehyde 3-phosphate and pyruvate
Step 1 of 1: 1-deoxy-D-xylulose-5-phosphate synthase, gene dxs (BBR47_23420), UniProt C0ZC10, EC 2.2.1.7
  D-glyceraldehyde 3-phosphate + pyruvate + H(+) = 1-deoxy-D-xylulose 5-phosphate + CO2 [RHEA:12605]
  Cofactors: Mg(2+), thiamine diphosphate
  Function: Catalyzes the acyloin condensation reaction between C atoms 2 and 3 of pyruvate and glyceraldehyde 3-phosphate to yield 1-deoxy-D-xylulose-5-phosphate (DXP).
  Evidence for the pathway: by sequence model
